CSRP2: innate immunity interactions
Curated in InnateDB. Organism: Homo sapiens.

- BMI1 interacts with CSRP2 (physical association). coimmunoprecipitation, epithelial cell, prostate gland, PMID 24457600; affinity chromatography technology, PMID 24457600
- RNF2 interacts with CSRP2 (physical association). coimmunoprecipitation, epithelial cell, prostate gland, PMID 24457600; affinity chromatography technology, PMID 24457600